UDP-α-D-glucuronate biosynthesis (from UDP-glucose)

Organism: Arabidopsis thaliana
Source: AraCyc PMN 17

Identifier: PWY-7346
Pathway class: UDP-sugar Biosynthesis
Part of: UDP-sugars interconversion; UDP-α-D-xylose biosynthesis
Linked pathways: UDP-α-D-glucose -> UDP-α-D-glucose biosynthesis
References: PMID 9737970, 7929009, 15134748

Summary:
Supporting evidence for this pathway in Arabidopsis thaliana col: This pathway is on the list of Accept-If-Predicted Pathways (AIPP) generated for the COMET project, which includes pathways that are present widely throughout the plant kingdom. The AIPP list contains pathways that are automatically accepted if they are predicted for any plant species database. However, AIPP pathways are not automatically imported into databases if they are not predicted by the Pathologic program. Summary from MetaCyc: General Background UDP-α-D-glucuronate is a common compound found in all kingdoms of life. In some Gram-negative bacteria it is a precursor for synthesis of the O-antigen, a component of the outer membrane lipopolysaccharides (see superpathway of UDP-glucose-derived O-antigen building blocks biosynthesis), or of cell wall components such as a colanic acid (see colanic acid building blocks biosynthesis). In some Gram-positive bacteria it is involved in the synthesis of the capsular polysaccharide [PMID 7929009]. In plants a large amount of the cell-wall biomass is derived from UDP-α-D-glucuronate through the complex interconversion of nucleotide sugars (for review see [PMID 15134748]). UDP-α-D-glucuronate is converted to a number of other sugars including UDP-α-D-galacturonate, UDP-α-D-xylose and UDP-β-L-arabinopyranose (see UDP-sugars interconversion), which form diverse plant cell wall hemicellulose polymers. In animals UDP-α-D-glucuronate is an intermediate in the synthesis of L-ascorbate by certain organsisms (see L-ascorbate biosynthesis IV (animals, D-glucuronate pathway) and L-ascorbate biosynthesis V (euglena, D-galacturonate pathway)). The other anomeric form, β-D-glucuronate, is found in glycosaminoglycan side chains of proteoglycan core proteins and polymers, such as hyaluronan and chondroitin sulfate. It is also the substrate for liver glucuronosyltransferases that glucuronidate xenobiotics and some endogenous compounds in an important pathway for the metabolism of toxins and drugs. The resulting glucuronides are rapidly excreted through the biliary tract or kidneys (in [PMID 9737970]). About This Pathway The most common route for formation of UDP-α-D-glucuronate is by the oxidation of UDP-α-D-glucose, catalyzed by EC 1.1.1.22. A second route has been observed in plants, starting with the polyol myo-inositol (see UDP-α-D-glucuronate biosynthesis (from myo-inositol)).

Steps:
1. UDP-α-D-glucose + H2O + 2 NAD+ => UDP-α-D-glucuronate + 2 NADH + 3 H+ (EC 1.1.1.22; UGD-RXN)
   enzyme: UDP-glucose 6-dehydrogenase, encoded by AT5G15490, AT3G01010, AT3G29360, AT1G26570, AT5G39320

Genes (5): UGD3, AT3G01010, UGD2, UGD1, UDG4
